Organism: Homo sapiens
Source: Ramilowski location, location

Members (60):
- ACY3, AJAP1, AKAP7, AQP2, ATP6V0A4, CD300LG, CDHR2, CIB1, CRB1, CRB3, CSPG4, DPEP1, DPP4, DUOX1, DUOX2, EZR, GPR143, LCT, MAL2, MFSD4B, MGAM, MPDZ, MREG, MSN, MUC1, MUC13, MUC20, NAALADL1, NHS, NOD1, NPC1L1, OTOA, OTOG, PATJ, PLB1, PODXL, PRKG2, PROM1, PROM2, RHCG, SCNN1A, SCNN1B, SCNN1G, SI, SLC14A2, SLC26A3, SLC29A1, SLC29A4, SLC3A2, SLC46A1
- SLC4A5, SLC4A7, SLC5A12, SLC5A8, SLC67A1, SLC6A20, SLC7A5, SLC9A4, TRPV5, UMOD

Category: apical cell membrane